Regulon: PdxR regulon
Species: Corynebacterium glutamicum ATCC 13032
Database: RegPrecise 3
Biological process: Pyridoxine biosynthesis
Effector: Pyridoxal-5-phosphate
Regulator family: GntR/MocR
Regulator locus tag: cg0897
Regulog: PdxR - Corynebacteriaceae
Regulator type: Transcription factor
Regulation mode: activator
Size: 2 genes in 1 operons
Method: comparative genomics reconstruction; positions are relative to the first gene's start codon

Regulated operons:
Operon pdxS-pdxT
  Site: AAAGTGGTCT-(14)-AAAGTGGATC-(7)-AGTCCACTTT at -71 (score 14.4)
  pdxS (cg0898): Pyridoxine biosynthesis glutamine amidotransferase, synthase subunit (EC 2.4.2.-)
  pdxT (cg0899): Pyridoxine biosynthesis glutamine amidotransferase, glutaminase subunit (EC 2.4.2.-)
